MNXR133312: unspecific monooxygenase

Reaction: 4-Hydroxymethyl-N-methyl-N-(2-phenyl-2H-pyrazol-3-yl)-benzene sulfonamide + NADP(+) + H2O = 4-Methyl-N-methyl-N-(2-phenyl-2H-pyrazol-3-yl)-benzene sulfonamide + O2 + NADPH
Not balanced or not checked.
EC numbers: 1.14.13; 1.14.14.1 (unspecific monooxygenase)

The same reaction in each source database:
- SABIO-RK 7240: H+ + NADPH + O2 + 4-Methyl-N-methyl-N-(2-phenyl-2H-pyrazol-3-yl)-benzene sulfonamide = H2O + NADP+ + 4-Hydroxymethyl-N-methyl-N-(2-phenyl-2H-pyrazol-3-yl)-benzene sulfonamide
